MIR9-1 (microRNA 9-1)
Signalling relations curated in SPIKE. Organism: Homo sapiens.

- Member of: mir-9 (family)
- Upstream: MYCN activates (+) MIR9-1 by transcription regulation [Ma 2010, PMID 20173740]
- Upstream: MYC activates (+) MIR9-1 by transcription regulation [Ma 2010, PMID 20173740]
- Downstream: MIR9-1 inhibits (-) CDH1 by mrna stability [Ma 2010, PMID 20173740]